PRMT6: pathway-derived functional interactions
Reactome functional interaction network. Organism: Homo sapiens.

PRMT6 acts on and is acted on by [activation, catalysis, same complex, shared input] H4C1.
PRMT6 inhibits (-) [activation, inhibition] PRMT1.
PRMT6 inhibits (-) and is acted on by [activation, inhibition] ASH2L, DPY30, EP300, GATA1, KAT2B, KMT2A, KMT2B, KMT2C, KMT2D, RBBP5, SETD1A, WDR5, ZFPM1.
PRMT6 is acted on by [activation, same complex, shared input] CBFB, H3-3A, H3C1, H3C15, RUNX1.
PRMT6 is acted on by [expression control] E2F1, MYC.
PRMT6 is functionally linked, without direction, to [same complex, shared input] HDAC1, SIN3A.